Compound: Diazoxide
KEGG compound C06949

[Properties]
Formula: C8H7ClN2O2S
Exact mass: 229.9917
Mol weight: 230.67

[Comment]
Same as: D00294

[Cross-references]
CAS: 364-98-7
PubChem: 9164
ChEBI: 4495
PDB-CCD: 20J[PDBj]
J-GLOBAL: J5.703G
